# Miriplatin hydrate (JAN)
KEGG drug D06294
Also called: Miripla (TN)

Properties
- Formula: (C14H27O2)2. Pt. C6H14N2. H2O
- Exact mass: 781.4933
- Mol weight: 782.01

Efficacy
- Antineoplastic, Cell growth inhibitor

Targets
- DNA

Interactions
- DDI search

Class
- Antineoplastic
- DG01679  Platinum compound

Classification
- Therapeutic category of drugs in Japan > 4  Agents affecting cellular function > 42  Antineoplastics > 429  Miscellaneous > 4291  Other Antitumors
- Drug groups > Antineoplastic > DG01679  Platinum compound
- New drug approvals in Japan [br08318.html] > Drugs with new active ingredients
- New drug approvals in the USA, Europe and Japan [br08328.html] > Approval dates by FDA, EMA and PMDA

Comment
- Platinum compound
- DNA alkylator
- Therapeutic category: 4291
- Product: D06294<JP>

Cross-references
- CAS: 250159-48-9
- PubChem: 47207951
- LigandBox: D06294
